Left side:
- N-(1-deoxy-beta-D-fructopyranos-1-yl)-L-phenylalanine [N-(1-deoxy-β-D-fructopyranos-1-yl)-L-phenylalanine betaine]: CHEBI:228153; formula C15H21NO7, charge 0; SMILES O=C([O-])[C@H](Cc1ccccc1)[NH2+]C[C@@]1(O)OC[C@@H](O)[C@@H](O)[C@@H]1O
- O2 [dioxygen]: CHEBI:15379; formula O2, charge 0; SMILES O=O
- H2O [water]: CHEBI:15377; formula H2O, charge 0; SMILES O
Right side:
- 2-dehydro-D-glucose [2-dehydro-D-glucopyranose]: CHEBI:16609; formula C6H10O6, charge 0; SMILES O=C1C(O)O[C@H](CO)[C@@H](O)[C@@H]1O
- L-phenylalanine [L-phenylalanine zwitterion]: CHEBI:58095; formula C9H11NO2, charge 0; SMILES [NH3+][C@@H](Cc1ccccc1)C(=O)[O-]
- H2O2 [hydrogen peroxide]: CHEBI:16240; formula H2O2, charge 0; SMILES OO
Reaction SMILES (left to right): O=C([O-])[C@H](CC1=CC=CC=C1)[NH2+]C[C@@]1(O)OC[C@@H](O)[C@@H](O)[C@@H]1O.O=O.[H]O[H]>>O=C1C(O)O[C@H](CO)[C@@H](O)[C@@H]1O.[NH3+][C@@H](CC1=CC=CC=C1)C(=O)[O-].[H]OO[H]
Status: approved, chemically balanced.

Literature: PMID:14568004, PMID:12506967

These participants make up RHEA:77855: N-(1-deoxy-beta-D-fructopyranos-1-yl)-L-phenylalanine + O2 + H2O = 2-dehydro-D-glucose + L-phenylalanine + H2O2
Comment: Multi-step reaction: RHEA:77859 + RHEA:77863 Published in: Horiuchi, T., Kurokawa, T. and Saito, N. Purification and properties of fructosyl-amino acid oxidase from Corynebacterium sp. 2-4-1. Agr Biol Chem Tokyo 53 (1989) 103–110. DOI: 10.1080/00021369.1989.10869245
Specific form of: an N-(1-deoxy-beta-D-fructopyranos-1-yl)amine + O2 + H2O = an aliphatic amine + 2-dehydro-D-glucose + H2O2 (RHEA:77787)
